ABC transporters in Sungouiella intermedia
Subsystem of sintGEM, a genome-scale metabolic model of Sungouiella intermedia. It holds 10 reactions and 2 genes.

1. fatty acyl-CoA transport via ABC system (C12:0)
   ATP [cytoplasm] + H2O [cytoplasm] + lauroyl-CoA [cytoplasm] -> ADP [cytoplasm] + H+ [cytoplasm] + lauroyl-CoA [peroxisome] + phosphate [cytoplasm]
   Genes: YKL188C and YPL147W
   Evidence: PMID 17010456

2. fatty acyl-CoA transport via ABC system (C14:0)
   ATP [cytoplasm] + H2O [cytoplasm] + myristoyl-CoA [cytoplasm] -> ADP [cytoplasm] + H+ [cytoplasm] + myristoyl-CoA [peroxisome] + phosphate [cytoplasm]
   Genes: YKL188C and YPL147W
   Evidence: PMID 17010456

3. fatty acyl-CoA transport via ABC system (C16:0)
   ATP [cytoplasm] + H2O [cytoplasm] + palmitoyl-CoA [cytoplasm] -> ADP [cytoplasm] + H+ [cytoplasm] + palmitoyl-CoA [peroxisome] + phosphate [cytoplasm]
   Genes: YKL188C and YPL147W
   Evidence: PMID 17010456
   MetaNetX MNXR99100

4. fatty acyl-CoA transport via ABC system (C16:1)
   ATP [cytoplasm] + H2O [cytoplasm] + palmitoleoyl-CoA(4-) [cytoplasm] -> ADP [cytoplasm] + H+ [cytoplasm] + phosphate [cytoplasm] + palmitoleoyl-CoA(4-) [peroxisome]
   Genes: YKL188C and YPL147W
   Evidence: PMID 17010456

5. fatty acyl-CoA transport via ABC system (C18:0)
   ATP [cytoplasm] + H2O [cytoplasm] + stearoyl-CoA [cytoplasm] -> ADP [cytoplasm] + H+ [cytoplasm] + phosphate [cytoplasm] + stearoyl-CoA [peroxisome]
   Genes: YKL188C and YPL147W
   Evidence: PMID 17010456
   MetaNetX MNXR104597

6. fatty acyl-CoA transport via ABC system (C18:1)
   ATP [cytoplasm] + H2O [cytoplasm] + oleoyl-CoA [cytoplasm] -> ADP [cytoplasm] + H+ [cytoplasm] + oleoyl-CoA [peroxisome] + phosphate [cytoplasm]
   Genes: YKL188C and YPL147W
   Evidence: PMID 17010456

7. fatty acyl-CoA transport via ABC system (C20:0)
   ATP [cytoplasm] + H2O [cytoplasm] + icosanoyl-CoA [cytoplasm] -> ADP [cytoplasm] + H+ [cytoplasm] + phosphate [cytoplasm] + icosanoyl-CoA [peroxisome]
   Genes: YKL188C and YPL147W
   Evidence: PMID 17010456

8. fatty acyl-CoA transport via ABC system (C22:0)
   ATP [cytoplasm] + H2O [cytoplasm] + docosanoyl-CoA [cytoplasm] -> ADP [cytoplasm] + H+ [cytoplasm] + phosphate [cytoplasm] + docosanoyl-CoA [peroxisome]
   Genes: YKL188C and YPL147W
   Evidence: PMID 17010456

9. fatty acyl-CoA transport via ABC system (C24:0)
   ATP [cytoplasm] + H2O [cytoplasm] + tetracosanoyl-CoA [cytoplasm] -> ADP [cytoplasm] + H+ [cytoplasm] + phosphate [cytoplasm] + tetracosanoyl-CoA [peroxisome]
   Genes: YKL188C and YPL147W
   Evidence: PMID 17010456

10. fatty acyl-CoA transport via ABC system (C26:0)
   ATP [cytoplasm] + H2O [cytoplasm] + hexacosanoyl-CoA [cytoplasm] -> ADP [cytoplasm] + H+ [cytoplasm] + hexacosanoyl-CoA [peroxisome] + phosphate [cytoplasm]
   Genes: YKL188C and YPL147W
   Evidence: PMID 17010456